Pathway figure: BMSC-Exos improve AS
Paper: Exosome-mediated crosstalk between the cardiovascular and musculoskeletal systems: Mechanisms and therapeutic potential (Review). Qingchen Li, et al. Int J Mol Med. 2025 Sep;56(3). PMC12236749, F4
Automatic matches of the figure's words to Homo sapiens gene names (unchecked): FENDRR, KEAP1, MIR28, TEAD1, HMGA2, PTEN, ABCA1, GSDMD, NLRP3, CEBPB

Caption: BMSC-Exos improve AS. miR-512-3p and lncRNA FENDRR delivered by BMSC-Exos can inhibit Keap1 and upregulate Nrf2 expression, or interact with miR-28 to regulate TEAD1 expression, respectively, thereby inhibiting AS apoptosis, inflammation and oxidative stress, which alleviates endothelial dysfunction. miR-let7 in BMSC-Exos can inhibit the HMGA2/NF-κB and IGF2BP1/PTEN signaling pathways, promoting M2 macrophage polarization and suppressing plaque infiltration. Knockdown of LOC100129516 in BMSC-Exos can activate the PPARγ/LXRα/ABCA1 pathway, enhancing cholesterol efflux from THP-1 macrophage-derived foam cells. miR-223 and lncRNA AU020206 in BMSC-Exos can directly inhibit NLRP3 expression or suppress the CEBPB/NLRP3 axis, downregulating caspase-1 and GSDMD expression and reducing the release of IL-1β and IL-18, thereby inhibiting AS macrophage pyroptosis. BMSC-Exos, bone marrow mesenchymal stem cell-derived exosomes; AS, atherosclerosis; miR/miRNA, microRNA; lncRNA, long non-coding RNA; Keap1, Kelch-like ECH-associated protein 1; Nrf2, nuclear factor erythroid 2-related factor 2; TEAD1, TEA domain transcription factor 1; HMGA2, high mobility group AT-hook 2; NF-κB, nuclear factor-κB; IGF2BP1, insulin-like growth factor 2 mRNA-binding protein 1; PTEN, phosphatase and tensin homolog deleted on chromosome ten; PPARγ, proliferator-activated receptor γ; LXRα, liver X receptor α; ABCA1, ATP-binding cassette transporter A1; NLRP3, nucleotide-binding domain and leucine-rich repeat pyrin domain-containing-3; CEBPB, CCAAT/enhancer-binding protein beta; GSDMD, gasdermin-D
